One subsystem of Richards2016 - Genome-scale metabolic reconstruction of Methanococcus maripaludis (iMR539) (BioModels BIOMD0000001099), a genome-scale metabolic model of Methanococcus maripaludis: 1 reaction and 1 gene.

1. ATP:selenide, water phosphotransferase, EC 2.7.9.3
   H2O + ATP + Selenide ⇌ 2 H+ + Phosphate + AMP + Selenophosphate  (cytosol)
   Genes: MMP0904

Subsystem: Selenocysteine Metabolism